Organism: Salmonella paratyphi B (strain ATCC BAA-1250 / SPB7)

Sub-pathway: D-glyceraldehyde 3-phosphate and glycerone phosphate from D-tagatose 6-phosphate
Step 2 of 2: D-tagatose-1,6-bisphosphate aldolase subunit GatY, gene gatY (SPAB_04063), UniProt A9N6Z8, EC 4.1.2.40
  D-tagatofuranose 1,6-bisphosphate = D-glyceraldehyde 3-phosphate + dihydroxyacetone phosphate [RHEA:22948]
  Cofactors: Zn(2+)
  Function: Catalytic subunit of the tagatose-1,6-bisphosphate aldolase GatYZ, which catalyzes the reversible aldol condensation of dihydroxyacetone phosphate (DHAP or glycerone-phosphate) with glyceraldehyde 3-phosphate (G3P) to produce tagatose 1,6-bisphosphate (TBP). Requires GatZ subunit for full activity and stability. Is involved in the catabolism of galactitol.
  Evidence for the pathway: by sequence model
Step 2 of 2: D-tagatose-1,6-bisphosphate aldolase subunit GatZ, gene gatZ (SPAB_04067), UniProt A9N702
  Function: Component of the tagatose-1,6-bisphosphate aldolase GatYZ that is required for full activity and stability of the Y subunit. Could have a chaperone-like function for the proper and stable folding of GatY. When expressed alone, GatZ does not show any aldolase activity. Is involved in the catabolism of galactitol.
  Evidence for the pathway: by sequence model

Pathway: D-tagatose 6-phosphate degradation (carbohydrate metabolism) in Salmonella paratyphi B (strain ATCC BAA-1250 / SPB7).
